Pathway figure: Proposed model of the molecular and cellular responses to the new CLA derivatives
Paper: Antileukemic activity of novel adenosine derivatives. Anastazja Poczta, et al. Sci Rep. 2019;9:14135. PMC6773697, Figure 9
Text mining of the figure suggests these Homo sapiens genes: CHEK1, DCK, TP53

Caption: Proposed model of the molecular and cellular responses to the new CLA derivatives. Action of cladribine in leukemia cells: transport of 2-CdA to the cell and the mechanisms underlying the cellular response to genotoxic stress induced by new CLA analogs. DNA strand breaks lead to the activation of the DNA damage response pathway. DNA damage, ssDNA and dsDNA, are recognized by ATR. The consequence of this process is the formation of large clusters of proteins within the DNA damage necessary to activate effector proteins. P53 lead to cell arrest in the cycle and consequently to damage repair or apoptosis.
